Organism: Rhizobium meliloti (strain 1021) (Ensifer meliloti) (Sinorhizobium meliloti)

Member: Acetyl-CoA acetyltransferase, gene phaA (R03262), UniProt P50174, EC 2.3.1.9
  2 acetyl-CoA = acetoacetyl-CoA + CoA [RHEA:21036]
  Location: Cytoplasm
  Evidence for the pathway: experimental (PMID:7582015)
Member: Acetoacetyl-CoA reductase, gene phaB (R03261), UniProt P50205, EC 1.1.1.36
  a (3R)-3-hydroxyacyl-CoA + NADP(+) = a 3-oxoacyl-CoA + NADPH + H(+) [RHEA:22256]
  Location: Cytoplasm
Member: Poly(3-hydroxyalkanoate) polymerase subunit PhaC, gene phaC (R01725), UniProt P50176, EC 2.3.1.-
  (3R)-3-hydroxybutanoyl-CoA + [(3R)-hydroxybutanoate](n) = [(3R)-hydroxybutanoate](n+1) + CoA [RHEA:15405]
  Location: Cytoplasm

Pathway: poly-(R)-3-hydroxybutanoate biosynthesis (biopolymer metabolism) in Rhizobium meliloti (strain 1021) (Ensifer meliloti) (Sinorhizobium meliloti).
